Pathway figure: Stable Ectopic Expression of ST6GALNAC5 Induces Autocrine MET Activation and Anchorage-Independence in MDCK Cells
Paper: Stable Ectopic Expression of ST6GALNAC5 Induces Autocrine MET Activation and Anchorage-Independence in MDCK Cells. Chia Chu, et al. PLoS One. 2016;11(2):e0148075. PMC4743853, F6
Possible Homo sapiens genes, matched automatically to the figure's text: GRB2, MMP1, HGF

Caption: Diagrams are simplified based on known mechanisms. (A) Hyposialyation leads to diminished response of the receptor and thus no pathway activation. (B) Sufficient sialylation on MET allows activation by its ligand, HGF, causing up-regulation of MMP1 and down-regulation of cell adhesion molecules.
